Relations of Homo sapiens CDADC1 in Comparative Toxicogenomics Database, through Pathway Commons
This database curates links between chemicals and genes. Its gene-to-gene pairs are inferred by rule, often only because both genes are linked to the same chemical, so the cited papers may not show a direct effect.

CDADC1 has its expression controlled by NOG [PMID 27188386].
CDADC1 is affected by Arsenic [PMID 18414638]; Resveratrol [PMID 23557933]; aflatoxin B1 [PMID 27153756]; aristolochic acid A [PMID 33212167]; benzo[a]pyrene [PMID 21632981, 22316170, 27901495]; benzo[a]pyrene diol epoxide I [PMID 26238291]; butanal [PMID 26079696]; copper(II) sulfate [PMID 19549813]; cyclosporin A [PMID 25562108]; dicrotophos [PMID 28302478]; dorsomorphin [PMID 27188386]; ethyl methanesulfonate [PMID 23649840]; hydralazine [PMID 17183730]; methyl methanesulfonate [PMID 23649840]; paracetamol [PMID 21420995, 26690555]; pentanal [PMID 26079696]; sodium arsenite [PMID 29319823]; sunitinib [PMID 31533062]; urethane [PMID 28818685]; valproic acid [PMID 17183730, 25979313, 26272509, 27188386, 29154799].